Relations of Homo sapiens octadecanoate in HumanCyc, through Pathway Commons
These relations were computed from reaction records, so a cited paper may support only one of the underlying steps.

octadecanoate is produced from N-(octadecanoyl)ethanolamine.